L-proline biosynthesis in Shewanella sediminis (strain HAW-EB3)

Class: Amino-acid biosynthesis

Sub-pathway: L-glutamate 5-semialdehyde from L-glutamate
Step 1 of 2: Glutamate 5-kinase, gene proB (Ssed_3416), UniProt A8FYU7, EC 2.7.2.11
  L-glutamate + ATP = L-glutamyl 5-phosphate + ADP [RHEA:14877]
  Location: Cytoplasm
  Evidence for the pathway: by sequence model
Step 2 of 2: Gamma-glutamyl phosphate reductase, gene proA (Ssed_3415), UniProt A8FYU6, EC 1.2.1.41
  L-glutamate 5-semialdehyde + phosphate + NADP(+) = L-glutamyl 5-phosphate + NADPH + H(+) [RHEA:19541]
  Location: Cytoplasm
  Function: Catalyzes the NADPH-dependent reduction of L-glutamate 5-phosphate into L-glutamate 5-semialdehyde and phosphate. The product spontaneously undergoes cyclization to form 1-pyrroline-5-carboxylate.
  Evidence for the pathway: by sequence model
